HOXA9: pathway-derived functional interactions
Reactome functional interaction network. Organism: Homo sapiens.

- HOXA9 acts on [expression control] ACSM3, ANK3, BMX, CALB1, CD52, GPR183, HEY1, MME, MMP12, PSMB9, PYCARD, SCG3, SGCG.
- HOXA9 is acted on by [expression control] CTBP2, MAX, TCF12.